# Neuraminidase (gene NA, UniProt Q38SQ5, HMDBP14369)

Organism: Influenza A virus (A/Hong Kong/5/1983(H3N2))
EC: 3.2.1.18
Specific function: Catalyzes the removal of terminal sialic acid residues from viral and cellular glycoconjugates. Cleaves off the terminal sialic acids on the glycosylated HA during virus budding to facilitate virus release. Additionally helps virus spread through the circulation by further removing sialic acids from the cell surface. These cleavages prevent self-aggregation and ensure the efficient spread of the progeny virus from cell to cell. Otherwise, infection would be limited to one round of replication. Described as a receptor-destroying enzyme because it cleaves a terminal sialic acid from the cellular receptors. May facilitate viral invasion of the upper airways by cleaving the sialic acid moieties on the mucin of the airway epithelial cells. Likely to plays a role in the budding process through its association with lipid rafts during intracellular transport. May additionally display a raft-association independent effect on budding. Plays a role in the determination of host range restriction on replication and virulence. Sialidase activity in late endosome/lysosome traffic seems to enhance virus replication.
Domains: Neur (PF00064)

## Gene Ontology
Biological process: carbohydrate metabolic process; viral budding from plasma membrane
Cellular component: virion membrane; host cell plasma membrane; integral to membrane
Molecular function: metal ion binding; exo-alpha-(2->3)-sialidase activity; exo-alpha-(2->6)-sialidase activity; exo-alpha-(2->8)-sialidase activity

## References
PMID 16192481, PMID 15567494, PMID 15744059